guanine and guanosine salvage I (MetaCyc pathway; reactions matched in BKMS-react)

- purine-nucleoside phosphorylase (EC 2.4.2.1) [Homo sapiens LACC1, PNP; Mus musculus Lacc1, Pnp; Saccharomyces cerevisiae S288C PNP1; Escherichia coli K-12 deoD, pgeF, ppnP, xapA; Bacillus subtilis subsp. subtilis str. 168 deoD, pgeF, punA]; guanosine phosphorylase (EC 2.4.2.15); S-methyl-5'-thioadenosine phosphorylase (EC 2.4.2.28) [Homo sapiens LACC1, MTAP; Mus musculus Lacc1, Mtap; Saccharomyces cerevisiae S288C MEU1; Escherichia coli K-12 pgeF]: guanosine + phosphate = guanine + alpha-D-ribose 1-phosphate
   note: This is a specific case of the non-specific reaction catalyzed by purine-nucleoside phosphorylase |FRAME:PNP-RXN|.  Even though a different EC reaction (EC 2.4.2.15) describes this specific reaction, the E. coli enzyme has been associated with this reaction, since EC 2.4.2.15 was defined for a much more specific rabbit bone marrow enzyme |CITS: [14008731]|.   ; natural substrates
   ids: KEGG R02147; MetaCyc RXN0-5199; SABIO-RK 187; BRENDA BR44271
- xanthine phosphoribosyltransferase (EC 2.4.2.22) [Escherichia coli K-12 gpt; Bacillus subtilis subsp. subtilis str. 168 xpt]; hypoxanthine phosphoribosyltransferase (EC 2.4.2.8) [Homo sapiens HPRT1; Mus musculus Hprt1; Saccharomyces cerevisiae S288C HPT1; Escherichia coli K-12 hpt; Bacillus subtilis subsp. subtilis str. 168 hprT]: 5-phospho-alpha-D-ribose 1-diphosphate + guanine = GMP + diphosphate
   note: natural substrates
   ids: KEGG R01229; MetaCyc GUANPRIBOSYLTRAN-RXN; SABIO-RK 195; BRENDA BS354829
Gene names in square brackets are Swiss-Prot proteins with that EC number.